Organism: Escherichia coli (strain K12)

Regulator: Arginine repressor, gene argR (b3237), UniProt P0A6D0
  Location: Cytoplasm
  Function: Negatively controls the expression of the four operons of arginine biosynthesis in addition to the carAB operon. Predominantly interacts with A/T residues in ARG boxes. It also binds to a specific site in cer locus. Thus it is essential for cer-mediated site-specific recombination in ColE1. It is necessary for monomerization of the plasmid ColE1.

Sub-pathway: L-ornithine from N(2)-acetyl-L-ornithine (linear)
Step 1 of 1: Acetylornithine deacetylase, gene argE (b3957), UniProt P23908, EC 3.5.1.16
  N(2)-acetyl-L-ornithine + H2O => L-ornithine + acetate [RHEA:15941] PMID:10684608, PMID:1551850
  Cofactors: Zn(2+), Co(2+), glutathione
  Location: Cytoplasm
  Evidence for the pathway: curator inference (PMID:1551850)

Sub-pathway: N(2)-acetyl-L-ornithine from L-glutamate
Step 1 of 4: Amino-acid acetyltransferase, gene argA (b2818), UniProt P0A6C5, EC 2.3.1.1
  L-glutamate + acetyl-CoA = N-acetyl-L-glutamate + CoA + H(+) [RHEA:24292] PMID:16890
  Regulation: Feedback inhibition by L-arginine.
  Location: Cytoplasm
  Evidence for the pathway: experimental (PMID:16890)
Step 2 of 4: Acetylglutamate kinase, gene argB (b3959), UniProt P0A6C8, EC 2.7.2.8
  N-acetyl-L-glutamate + ATP = N-acetyl-L-glutamyl 5-phosphate + ADP [RHEA:14629] PMID:10393305, PMID:14623187
  Location: Cytoplasm
  Evidence for the pathway: curator inference
Step 3 of 4: N-acetyl-gamma-glutamyl-phosphate reductase, gene argC (b3958), UniProt P11446, EC 1.2.1.38
  N-acetyl-L-glutamate 5-semialdehyde + phosphate + NADP(+) = N-acetyl-L-glutamyl 5-phosphate + NADPH + H(+) [RHEA:21588] PMID:13863980
  Location: Cytoplasm
  Function: Catalyzes the NADPH-dependent reduction of N-acetyl-5-glutamyl phosphate to yield N-acetyl-L-glutamate 5-semialdehyde.
  Evidence for the pathway: curator inference (PMID:13863980)
Step 4 of 4: Acetylornithine/succinyldiaminopimelate aminotransferase, gene argD (b3359), UniProt P18335, EC 2.6.1.11, 2.6.1.17
  N(2)-acetyl-L-ornithine + 2-oxoglutarate = N-acetyl-L-glutamate 5-semialdehyde + L-glutamate [RHEA:18049] PMID:10074354
  N-succinyl-(2S,6S)-2,6-diaminopimelate + 2-oxoglutarate = (S)-2-succinylamino-6-oxoheptanedioate + L-glutamate [RHEA:11960] PMID:10074354
  Cofactors: pyridoxal 5'-phosphate
  Location: Cytoplasm
  Function: Involved in both the arginine and lysine biosynthetic pathways.
  Evidence for the pathway: curator inference (PMID:10074354)

Sub-pathway: carbamoyl phosphate from bicarbonate
Step 1 of 1: Carbamoyl phosphate synthase small chain, gene carA (b0032), UniProt P0A6F1, EC 6.3.5.5
  hydrogencarbonate + L-glutamine + 2 ATP + H2O = carbamoyl phosphate + L-glutamate + 2 ADP + phosphate + 2 H(+) [RHEA:18633] PMID:4944634
  L-glutamine + H2O = L-glutamate + NH4(+) [RHEA:15889] PMID:4944634
  Function: Small subunit of the glutamine-dependent carbamoyl phosphate synthetase (CPSase). CPSase catalyzes the formation of carbamoyl phosphate from the ammonia moiety of glutamine, carbonate, and phosphate donated by ATP, constituting the first step of 2 biosynthetic pathways, one leading to arginine and/or urea and the other to pyrimidine nucleotides. The small subunit (glutamine amidotransferase) binds and cleaves glutamine to supply the large subunit with the substrate ammonia.
  Evidence for the pathway: curator inference
Step 1 of 1: Carbamoyl phosphate synthase large chain, gene carB (b0033), UniProt P00968, EC 6.3.4.16, 6.3.5.5
  hydrogencarbonate + L-glutamine + 2 ATP + H2O = carbamoyl phosphate + L-glutamate + 2 ADP + phosphate + 2 H(+) [RHEA:18633] PMID:4944634
  hydrogencarbonate + NH4(+) + 2 ATP = carbamoyl phosphate + 2 ADP + phosphate + 2 H(+) [RHEA:18029] PMID:4944634
  Cofactors: Mg(2+), Mn(2+)
  Evidence for the pathway: curator inference

Sub-pathway: L-arginine from L-ornithine and carbamoyl phosphate
Step 1 of 3: Ornithine carbamoyltransferase subunit F, gene argF (b0273), UniProt P06960, EC 2.1.3.3
  carbamoyl phosphate + L-ornithine = L-citrulline + phosphate + H(+) [RHEA:19513]
  Location: Cytoplasm
  Evidence for the pathway: curator inference
Step 1 of 3: Ornithine carbamoyltransferase subunit I, gene argI (b4254), UniProt P04391, EC 2.1.3.3
  carbamoyl phosphate + L-ornithine = L-citrulline + phosphate + H(+) [RHEA:19513] PMID:3072022
  Regulation: Reversely inhibited by N-(N-Sulfodiaminophosphinyl)-L-ornithine (PubMed:10747936). Zinc is an allosteric regulator of the substrate-bound enzyme and a competitive inhibitor of the free enzyme (PubMed:2105398, PubMed:2405164, PubMed:7048313).
  Location: Cytoplasm
  Evidence for the pathway: curator inference
Step 2 of 3: Argininosuccinate synthase, gene argG (b3172), UniProt P0A6E4, EC 6.3.4.5
  L-citrulline + L-aspartate + ATP = 2-(N(omega)-L-arginino)succinate + AMP + diphosphate + H(+) [RHEA:10932]
  Location: Cytoplasm
Step 3 of 3: Argininosuccinate lyase, gene argH (b3960), UniProt P11447, EC 4.3.2.1
  2-(N(omega)-L-arginino)succinate = fumarate + L-arginine [RHEA:24020]
  Location: Cytoplasm
  Evidence for the pathway: by sequence model

Pathway: L-arginine biosynthesis (amino-acid biosynthesis) in Escherichia coli (strain K12).
